Organism: Mus musculus
Source: CORUM 5.0

Subunits:
1. Casp8
2. Cflar

Complex: Casp8-FLIP(L) complex